Lipogenesis and cholesterol synthesis pathways
Residual feed intake phenotype and gender affect the expression of key genes of the lipogenesis pathway in subcutaneous adipose tissue of beef cattle. McKenna Clare, et al. J Anim Sci Biotechnol. 2018;9:68. PMC6146607, F1

Schematic representation of lipogenesis and cholesterol synthesis pathways. Citrate is cleaved by ACLY in the cytosol librerating acetyl CoA. ACACA synthesises malonyl CoA from acetyl CoA and malonyl CoA is subsequently converted to palmitate by FASN. Following this, SCD and ELOVL6 are responsible for creating long chain fatty acids. Acetyl CoA can also be utilised by ACAT1 in cholesterol homeostasis pathways which also feature HMGCS2 and HMG-CoAR

Text mining of the figure suggests these Homo sapiens genes: ACLY, ACAT1, ACACA, FASN, SCD, FAS, ELOVL6
